Reaction: 2-Hydroxy-4-hydroxymethylbenzalpyruvate + H2O <=> 4-Hydroxymethylsalicylaldehyde + Pyruvate
KEGG reaction R06934

Equation:
2-Hydroxy-4-hydroxymethylbenzalpyruvate + H2O <=> 4-Hydroxymethylsalicylaldehyde + Pyruvate

Compounds:
- H2O (C00001, H2O)
- Pyruvate (C00022, C3H4O3)
- 2-Hydroxy-4-hydroxymethylbenzalpyruvate (C14107, C11H10O5)
- 4-Hydroxymethylsalicylaldehyde (C14108, C8H8O3)

Substrate-product pairs:
- 2-Hydroxy-4-hydroxymethylbenzalpyruvate / 4-Hydroxymethylsalicylaldehyde (RC00924)
- Pyruvate / 2-Hydroxy-4-hydroxymethylbenzalpyruvate (RC00936)

Pathways:
- Naphthalene degradation (map00626)
- Microbial metabolism in diverse environments (map01120)

Enzymes:
- (EC 4.2.1.-)

Comment:
- 2-hydroxy-4-hydroxymethylbenzalpyruvate hydratase-aldolase
